Dodecanol
Homo sapiens, Comparative Toxicogenomics Database, MeSH D007851

Dodecanol analog results in increased expression of mRNA:
- ATF3, CXCL8, DNAJB4, GCLM (PMID 27965148)
